N-phenyl-1-naphthylamine
Chilo suppressalis, Comparative Toxicogenomics Database, MeSH C005444

N-phenyl-1-naphthylamine binds to protein:
- OBP2 (PMID 19523072)
